Curated chemical-gene interactions, Comparative Toxicogenomics Database
Organism: Gloydius brevicauda

Effects on cell and tissue processes:
- the compound results in decreased phospholipase A2 activity (PMID 27571102)

Compound: varespladib methyl (MeSH C545088)
